1 reaction in ModelSEED biochemistry, ordered through shared intermediates.

1. rxn00191 | L-Alanine:2-oxoglutarate aminotransferase | 2-Oxoglutarate + L-Alanine <=> Pyruvate + L-Glutamate | EC 2.6.1.2; dG'0 0.2 +/- 0.2 kcal/mol (openTECR)

The MetaCyc pathway above is L-alanine degradation III.
Classes: L-alanine Biosynthesis; L-alanine Degradation; Pyruvate Fermentation to Acetate; Fermentation to Propanoate; ; Fermentation to Acetate; Fermentation of Pyruvate; Fermentation to Short-Chain Fatty Acids; ; Proteinogenic Amino Acid Biosynthesis; Carboxylate Degradation; Amino Acid Biosynthesis; Proteinogenic Amino Acid Degradation; Amino Acid Degradation; Generation of Precursor Metabolite and Energy; Degradation/Utilization/Assimilation
Contained in: L-alanine degradation II (to D-lactate); pyruvate fermentation to acetate and alanine; superpathway of L-alanine biosynthesis; C4 photosynthetic carbon assimilation cycle, NAD-ME type; anaerobic energy metabolism (invertebrates, cytosol); C4 photosynthetic carbon assimilation cycle, PEPCK type; L-alanine fermentation to propanoate and acetate; superpathway of anaerobic energy metabolism (invertebrates); Methanobacterium thermoautotrophicum biosynthetic metabolism